MNXR169707: reticuline N-methyltransferase

Reaction: S-adenosyl-L-homocysteine + (S)-N-methylglaucine + H(+) = S-adenosyl-L-methionine + (S)-glaucine
Mass and charge balanced.
Compounds:
- S-adenosyl-L-homocysteine (MNXM1102167; chebi:57856), C14H20N6O5S, charge 0, SMILES NC1=NC=NC2=C1N=CN2[C@@H]1O[C@H](CSCC[C@H]([NH3+])C(=O)[O-])[C@@H](O)[C@H]1O
- (S)-N-methylglaucine (MNXM174213; chebi:134213), C22H28NO4, charge 1, SMILES COC1=CC2=C(C=C1OC)C1=C(OC)C(OC)=CC3=C1[C@H](C2)[N+](C)(C)CC3
- H(+) (MNXM1; mnx:PROTON), H, charge 1, SMILES [H+]
- S-adenosyl-L-methionine (MNXM1363767; chebi:59789), C15H23N6O5S, charge 1, SMILES C[S+](CC[C@H]([NH3+])C(=O)[O-])C[C@H]1O[C@@H](N2C=NC3=C2N=CN=C3N)[C@H](O)[C@@H]1O
- (S)-glaucine (MNXM55019; chebi:134212), C21H26NO4, charge 1, SMILES COC1=CC2=C(C=C1OC)C1=C(OC)C(OC)=CC3=C1[C@H](C2)[NH+](C)CC3
EC numbers: 2.1.1.337 (reticuline N-methyltransferase)

The same reaction in each source database:
- Rhea 51556: (S)-glaucine + S-adenosyl-L-methionine = (S)-N-methylglaucine + S-adenosyl-L-homocysteine + H(+)
